Candidate Homo sapiens genes, from OCR of the figure and alias matching: HBD, ATF1

Caption: Butyl acetate production pathway from glucose. Blue arrows represent the overexpressed genes for butyl acetate production. The butyl acetate synthesis pathway is separated into A, B glycolysis, C formate dehydrogenase reaction, D butanol synthesis and E alcohol acetyltransferase reaction. The black box shows the stoichiometry of each pathway as well as the overall scenario of either fdh expressed or not. ATP equivalents are not shown in this figure
Paper: Metabolic engineering of Escherichia coli for efficient biosynthesis of butyl acetate. Jason T. Ku, et al. Microb Cell Fact. 2022;21:28. PMC8864926, F1
Pathway figure: Metabolic engineering of Escherichia coli for efficient biosynthesis of butyl acetate
